Relations of Homo sapiens SGK3 in HumanCyc, through Pathway Commons
These relations were computed from reaction records, so a cited paper may support only one of the underlying steps.

SGK3 catalyses a step that follows the step catalysed by OGA [PMID 11788610].